Relations of Homo sapiens NAIF1 in Comparative Toxicogenomics Database, through Pathway Commons

NAIF1 is affected by Lactic Acid [PMID 30851411]; Licochalcone B [PMID 33647349]; N(alpha)-methyl-L-tryptophan [PMID 31054353]; acrylamide [PMID 32763439]; benzo[a]pyrene [PMID 27901495]; cyclosporin A [PMID 25562108]; valproic acid [PMID 29154799].